Pathway figure: An overview of the BR signaling pathway
Paper: Brassinosteroid signaling in plant development and adaptation to stress. Ainoa Planas-Riverola, et al. Development. 2019 Mar 1;146(5):dev151894. PMC6432667, Fig. 1
Automatic matches of the figure's words to Homo sapiens gene names (unchecked): BAK1, BIN2, YWHAQ

Caption: An overview of the BR signaling pathway. (A) Schematic of the BRI1 signaling pathway. In the absence of BR, BIN2 phosphorylates BZR1 and BES1 proteins, inactivating them by promoting their binding to 14-3-3 proteins, leading to their cytoplasmic retention and degradation. When BRI1 perceives BR molecules, it heterodimerizes with BAK1, initiating an intracellular phosphorylation relay cascade that ends with the dephosphorylation and consequent activation of BZR1 and BES1. (B-D) Schematics of the root tissue-specific expression of BR receptors. BRI1 is expressed throughout the root (B), whereas BRL1 (C) and BRL3 (D) exhibit a more discrete expression pattern, being active mainly in the root stem cell niche area. Dark green represents high expression of the protein, whereas light green represents lower expression.
